# hsa-miR-216b-5p

Organism: Homo sapiens
Source: DIANA-TarBase

Experimentally supported targets (45):
DDX5, SOCS3, LIX1L, LURAP1L, B4GALT4, PPARA, TBC1D15, ZNF22, PHF10, ATP6V1A, KCNA5, SLC39A6, VPS37C, WASHC4, DIAPH1, HMG20A, IFT54, NAA15, UCHL3, CHD1, GLS, ACBD3, DYRK2, CFAP206, DDX60L,
PPP6C, TUT4, GOLGA7, SPRY1, ITFG1, DLG1, ZDHHC13, USP9X, UBXN7, ATAD2B, ETNK1, RNF111, SARAF, LNPEP, PIGF, DENND2C, MBD1, CYB5R4, LNPK, TGOLN2
